Compound: 17beta-Hydroxyestr-4-en-3-one cyclopentanepropionate
KEGG compound C14603
Also called: 19-Nortestosterone cyclopentylpropionate

Properties
Formula: C26H38O3
Exact mass: 398.2821
Mol weight: 398.5781

Cross-references
CAS: 601-63-8
PubChem: 17395603
ChEBI: 34184
NIKKAJI: J71.383J
